Curated chemical-gene interactions, Comparative Toxicogenomics Database
Organism: organism not stated

Interactions in context:
- the compound binds to and results in decreased activity of AKR1C3 protein (PMID 37666442)

Compound: liquiritigenin (MeSH C083152)
